ABI1
Type: protein
Organism: Homo sapiens
Identifier: Q8IZP0
Protein name: Abl interactor 1

Curated causal relations that act on it:
DTNBP1 (Dysbindin) up-regulates the activity of ABI1 by binding.
  Evidence (PMID 20531346; Rattus norvegicus, hippocampus): Dysbindin-1, WAVE2 and Abi-1 form a complex that regulates dendritic spine formation. Although dysbindin-1, WAVE2 and Abi-1 form a ternary complex, dysbindin-1 promoted the binding of WAVE2 to Abi-1.

ABL1 (Tyrosine-protein kinase ABL1) up-regulates ABI1 by phosphorylation at Tyr213 (PPTVPNDyMTSPARL).
  Evidence (PMID 21320496; Homo sapiens): Abi-1 is an adaptor protein for abelson kinase (c-abl). Here, we identified a new phosphorylation site (y398) in the sh3 domain of abi1, and disruption of y398, combined with the previously identified phosphorylation site y213, significantly weakens the binding of abi-1 to c-abl. Phosphorylation of abi-1 is dependent on c-abl kinase

ERK1/2 (protein family: MAPK3, MAPK1) up-regulates ABI1 by phosphorylation.
  Evidence (PMID 21419341; Homo sapiens; inferred from 70% family members): We show that erk colocalizes with the wrc at lamellipodial leading edges and directly phosphorylates two wrc components: wave2 and abi1.

Gbeta (protein family: GNB5, GNB3, GNB1, GNB2, GNB4) up-regulates ABI1 by phosphorylation.
  Evidence (PMID 21419341; Homo sapiens; inferred from 70% family members): We show that erk colocalizes with the wrc at lamellipodial leading edges and directly phosphorylates two wrc components: wave2 and abi1.

MAPK1 (Mitogen-activated protein kinase 1) up-regulates ABI1 by phosphorylation at Ser225 (ARLGSQHsPGRTASL), Ser183 (PPTQKPPsPPMSGRG), Ser222 (TSPARLGsQHSPGRT).
  Evidence (PMID 21419341; Homo sapiens): We show that erk colocalizes with the wrc at lamellipodial leading edges and directly phosphorylates two wrc components: wave2 and abi1.
  Evidence (PMID 21419341; Homo sapiens): Our mass spectrometry also identified abi1 s183 and s225 on abi1 (numbering corresponds to abi1 isoform 1) as sites phosphorylated on endogenous protein and in the wildtype erk-dependent in vitro phosphorylated sample. these data indicate erk phosphorylation of abi1 is required for basal and egf-induced wrc interaction with the wrp2/3 complex.

MAPK3 (Mitogen-activated protein kinase 3) up-regulates ABI1 by phosphorylation at Ser225 (ARLGSQHsPGRTASL).
  Evidence (PMID 21419341; Homo sapiens): We show that erk colocalizes with the wrc at lamellipodial leading edges and directly phosphorylates two wrc components: wave2 and abi1.

PTEN (Phosphatidylinositol 3,4,5-trisphosphate 3-phosphatase and dual-specificity protein phosphatase PTEN) destabilizes ABI1 by dephosphorylation at Ser216 (VPNDYMTsPARLGSQ), Tyr213 (PPTVPNDyMTSPARL).
  Evidence (PMID 32673396; Homo sapiens): After dephosphorylation by PTEN, Abi1 is degraded by calpains. We demonstrate that PTEN dephosphorylation of Abi1 at Y213 and S216 results in Abi1 degradation through the calpain pathway.

CDK1 (Cyclin-dependent kinase 1) down-regulates the activity of ABI1 by phosphorylation at Ser216 (VPNDYMTsPARLGSQ).
  Evidence (PMID 21900237; Homo sapiens, HeLa cell): We identified serine 216 of Abi1 as a target of CDK1/cyclin B kinase that is phosphorylated in cells at the onset of mitosis. Bcr-Abl-induced actin polymerization requires the Abi1 pathway, as the blockade of the signal transduction from Bcr-Abl to Abi1 abolishes the F-actin assembly serine phosphorylation of Abi1 by CDK1/cyclin B serves as a cell cycle-dependent regulatory mechanism that inhibits actin assembly

CyclinB/CDK1 (complex: CDK1, CCNB1) down-regulates the activity of ABI1 by phosphorylation at Ser216 (VPNDYMTsPARLGSQ).
  Evidence (PMID 21900237; Homo sapiens, HeLa cell): We identified serine 216 of Abi1 as a target of CDK1/cyclin B kinase that is phosphorylated in cells at the onset of mitosis. Bcr-Abl-induced actin polymerization requires the Abi1 pathway, as the blockade of the signal transduction from Bcr-Abl to Abi1 abolishes the F-actin assembly serine phosphorylation of Abi1 by CDK1/cyclin B serves as a cell cycle-dependent regulatory mechanism that inhibits actin assembly